N/A, Unknown leads to Increased, Kidney Failure
Key event relationship 751, AOP-Wiki
Upstream event: N/A, Unknown
Downstream event: Increased, Kidney Failure

Taxa (evidence): rat
Sex: Mixed

Part of:
- Kidney toxicity induced by activation of 5HT2C (AOP 33)